Sarpagine
KEGG compound C09239

Properties:
* Formula: C19H22N2O2
* Exact mass: 310.1681
* Mol weight: 310.39

Reactions:
* 10-Deoxysarpagine + [Reduced NADPH---hemoprotein reductase] + Oxygen <=> Sarpagine + [Oxidized NADPH---hemoprotein reductase] + H2O (R05828, EC 1.14.14.136)

Pathways:
* Indole alkaloid biosynthesis (map00901)
* Biosynthesis of secondary metabolites (map01110)

Classification:
* Phytochemical compounds > Alkaloids > Alkaloids derived from tryptophan and anthranilic acid > Indole alkaloids
* Secondary metabolites in pathway maps [br08011.html] > Biosynthetic pathways and modules of secondary metabolites

Cross-references:
* CAS: 482-68-8
* PubChem: 11430
* ChEBI: 9036
* KNApSAcK: C00001767
* J-GLOBAL: J9.376I
